# polycomb group RING finger protein 4
KEGG ortholog K11459
Symbol: PCGF4, BMI1

Pathways:
Polycomb repressive complex (map03083)
Signaling pathways regulating pluripotency of stem cells (map04550)
Transcriptional misregulation in cancer (map05202)
MicroRNAs in cancer (map05206)

Diseases:
Penile cancer (H00025)

Functional classification:
KEGG Orthology (KO) > Brite Hierarchies > Protein families: genetic information processing > Chromosome and associated proteins
Chromosome and associated proteins > Eukaryotic type > Histone modification proteins > Polycomb repressive complex (PRC) and associated proteins > Canonical PRC1 (PRC1.2/1.4)

Genes in model organisms:
Homo sapiens (human): COMMD3-BMI1, BMI1
Mus musculus (house mouse): Bmi1
Drosophila melanogaster (fruit fly): Psc
Rattus norvegicus (rat): Bmi1
Danio rerio (zebrafish): bmi1a, bmi1b

References:
Shakhova O et al. Bmi1 in development and tumorigenesis of the central nervous system. J Mol Med (Berl) 83:596-600 (2005) doi:10.1007/s00109-005-0682-0
Alkema MJ et al. Characterization and chromosomal localization of the human proto-oncogene BMI-1. Hum Mol Genet 2:1597-603 (1993) PMID:8268912
